# Hydralazine (INN)
KEGG drug D08044
Also called: Hidral (TN)

Properties
* Formula: C8H8N4
* Exact mass: 160.0749
* Mol weight: 160.18

Efficacy
* Antihypertensive, Vasodilator (peripheric)

Targets
* AOC3

Metabolism
* Enzyme: NAT

Interactions
* CYP inhibition: CYP2D6

Class
* Cardiovascular agent
* DG03231  Antihypertensive
* DG02046  Hydrazinophthalazine derivative
* Metabolizing enzyme substrate
* DG02928  NAT substrate
* Metabolizing enzyme inhibitor
* DG01645  CYP2D6 inhibitor

Classification
* Anatomical Therapeutic Chemical (ATC) classification > C CARDIOVASCULAR SYSTEM > C02 ANTIHYPERTENSIVES > C02D ARTERIOLAR SMOOTH MUSCLE, AGENTS ACTING ON > C02DB Hydrazinophthalazine derivatives > C02DB02 Hydralazine
* Drug groups > Cardiovascular agent > DG03231  Antihypertensive > DG00261  Hydralazine
* Drug groups > Cardiovascular agent > DG02046  Hydrazinophthalazine derivative > DG00261  Hydralazine
* Drug groups > Metabolizing enzyme substrate > DG02928  NAT substrate > DG00261  Hydralazine
* Drug groups > Metabolizing enzyme inhibitor > DG01645  CYP2D6 inhibitor > DG00261  Hydralazine
* Target-based classification of drugs > Enzymes > Oxidoreductases (EC1) > Amine oxidases > AOC3
* Drug metabolizing enzymes and transporters [br08309.html] > Drug metabolizing enzymes

Comment
* Hydrazinophthalazine derivative
* Same as: C07040
* ATC code: C02DB02
* Chemical structure group: DG00261
* Product (DG00261): D01302<JP/US>

Cross-references
* CAS: 86-54-4
* PubChem: 96024737
* ChEBI: 5775
* PDB-CCD: HLZ[PDBj]
* LigandBox: D08044
* J-GLOBAL: J4.262E
